MNXR103532: RE1699

Reaction: 4 superoxide + Estrone-2,3-quinone = Estrone-2,3-semiquinone + 3 O2 + 2 H2O
Not balanced or not checked.

The same reaction in each source database:
- BiGG RE1699C (RE1699): 4 H+ + 4 Superoxide anion + Estrone-2,3-quinone = 2 H2O H2O + 3 O2 O2 + Estrone-2,3-semiquinone
